Chrnd (MGI:MGI:87893)
GO-CAM causal activity model. Organism: Mus musculus.

Annotated activities:
- Chrnd has acetylcholine-gated monoatomic cation-selective channel activity [genetic interaction: PMID 8798466]
- Chrnd acts causally upstream of or within regulation of membrane potential [genetic interaction: PMID 2383398]
- Chrnd has protein binding; input Chrng [physical interaction: PMID 8798466]
- Chrnd has protein binding; input Chrnb1 [physical interaction: PMID 8798466]
- Chrnd has protein binding; input Canx [physical interaction: PMID 8798466]
Other statements:
- Chrnd (contributes to acetylcholine binding) [genetic interaction: PMID 8910344]
- Chrnd (contributes to acetylcholine-gated monoatomic cation-selective channel activity) [genetic interaction: PMID 2383398]
- Chrnd (located in plasma membrane) [direct assay: PMID 12388596]
- Chrnd (part of acetylcholine-gated channel complex) [physical interaction: PMID 8910344]